Relations of Homo sapiens BARX1-DT in Comparative Toxicogenomics Database, through Pathway Commons

BARX1-DT is affected by aflatoxin B1 [PMID 30157460]; formaldehyde [PMID 27905399].